Relations of Homo sapiens OR4G2P in Comparative Toxicogenomics Database, through Pathway Commons

OR4G2P is affected by bisphenol A [PMID 29275510].